MNXR198184: protein-N(pi)-phosphohistidine--L-ascorbate phosphotransferase

Reaction: L-ascorbate 6-phosphate (MNXM1371475) + 2 H(+) (MNXM1) + Protein histidine (MNXM3704) = L-ascorbate (MNXM727871) + Protein N(pi)-phospho-L-histidine (MNXM90093)
Mass and charge balanced.
Compounds:
- L-ascorbate 6-phosphate (MNXM1371475; chebi:61698), C6H6O9P, charge -3, SMILES O=C1O[C@H]([C@@H](O)COP(=O)([O-])[O-])C([O-])=C1O
- H(+) (MNXM1; mnx:PROTON), H, charge 1, SMILES [H+]
- Protein histidine (MNXM3704; keggC:C00615), C7H8N4O2*2, charge 0, SMILES [*]NC(=O)[C@H](CC1=CNC=N1)NC([*])=O
- L-ascorbate (MNXM727871; chebi:38290), C6H7O6, charge -1, SMILES O=C1O[C@H]([C@@H](O)CO)C([O-])=C1O
- Protein N(pi)-phospho-L-histidine (MNXM90093; keggC:C04261), C7H9N4O5P*2, charge 0, SMILES [*]NC(=O)[C@H](CC1=CN=CN1P(=O)(O)O)NC([*])=O
EC numbers: 2.7.1.194 (protein-N(pi)-phosphohistidine--L-ascorbate phosphotransferase)

The same reaction in each source database:
- KEGG R07671: Protein N(pi)-phospho-L-histidine + Ascorbate <=> Protein histidine + L-Ascorbate 6-phosphate
